Increased, serotonin (5-HT) leads to Decreased, anxiety
Key event relationship 644, AOP-Wiki
Upstream event: Increased, serotonin (5-HT)
Downstream event: Decreased, anxiety

Part of:
- 5-hydroxytryptamine transporter (5-HTT; SERT) inhibition leading to decreased shelter seeking and increased predation (AOP 98)